Pathway: 1-deoxy-D-xylulose 5-phosphate biosynthesis
Organism: Renibacterium salmoninarum (strain ATCC 33209 / DSM 20767 / JCM 11484 / NBRC 15589 / NCIMB 2235)

Class: Metabolic intermediate biosynthesis

Sub-pathway: 1-deoxy-D-xylulose 5-phosphate from D-glyceraldehyde 3-phosphate and pyruvate
Step 1 of 1: 1-deoxy-D-xylulose-5-phosphate synthase, gene dxs (RSal33209_2392), UniProt A9WRA9, EC 2.2.1.7
  D-glyceraldehyde 3-phosphate + pyruvate + H(+) = 1-deoxy-D-xylulose 5-phosphate + CO2 [RHEA:12605]
  Cofactors: Mg(2+), thiamine diphosphate
  Function: Catalyzes the acyloin condensation reaction between C atoms 2 and 3 of pyruvate and glyceraldehyde 3-phosphate to yield 1-deoxy-D-xylulose-5-phosphate (DXP).
  Evidence for the pathway: by sequence model
